Pathway figure: Activation and inhibition of the cGAS–STING signaling pathway in viral infection
Paper: cGAS–STING, an important signaling pathway in diseases and their therapy. Qijie Li, et al. MedComm (2020). 2024 Apr;5(4). PMC10960729, F4
Candidate Homo sapiens genes, from OCR of the figure and alias matching: ENPP1, CGAS, TBK1, TNF, IL1B

Caption: Activation and inhibition of the cGAS–STING signaling pathway in viral infection. The DNA virus (red font) is sensed by cGAS localized to the plasma membrane when it releases its DNA into the cytoplasm, and by cGAS localized to the nucleus when it is released into the nucleus. SARS‐CoV‐2 (red font) activates the cGAS–STING signal by triggering chromatin DNA damage and mtDNA release into the cytoplasm. In viral infection, 2′,3′‐cGAMP and STING (red font) are key molecules. In addition to activating STING, 2′,3′‐cGAMP can enter into bystanders or adjacent cells via VRAC or by be encapsulated into viral particles or exosomes to rapidly activate STING‐dependent antiviral immune response. Activation of STING signaling pathway leads to the production of IFN‐I and proinflammatory cytokines, which can further induce a broad antiviral immune response. In addition, activated STING can also be encapsulated into viral particles or exosomes to enter into bystanders or adjacent cells. Notably, a variety of viruses can use secreted proteins to inhibit multiple molecules or processes of the cGAS–STING signaling pathway (bottom left, light blue), such as cGAS and oligomerization, cGAMP, STING, TBK1, and NF‐κB (p65/p50), thus suppressing antiviral immune response. SARS‐CoV‐2, severe acute respiratory syndrome coronavirus 2; VRAC, volume‐regulated anion channel
